A pathway curated in 3 organisms.

Members:
- Probable fructoselysine/psicoselysine transporter FrlA, 2 proteins: N(6)-(D-fructosyl)-L-lysine(in) = N(6)-(D-fructosyl)-L-lysine(out); N(6)-(D-psicosyl)-L-lysine(in) = N(6)-(D-psicosyl)-L-lysine(out)
Regulators:
- Probable fructoselysine utilization operon transcriptional repressor, 3 proteins

Sub-pathway: D-glucose 6-phosphate and lysine from fructoselysine
Step 1 of 2:
- Fructoselysine 6-kinase (EC 2.7.1.218), 3 proteins: N(6)-(D-fructosyl)-L-lysine + ATP = N(6)-(6-phospho-D-fructosyl)-L-lysine + ADP + H(+)
Step 2 of 2:
- Fructoselysine 6-phosphate deglycase (EC 3.5.-.-), 3 proteins: N(6)-(6-phospho-D-fructosyl)-L-lysine + H2O = D-glucose 6-phosphate + L-lysine

Pathway: fructoselysine degradation (carbohydrate metabolism).
